Ubr4: innate immunity interactions
Curated in InnateDB. Organism: Mus musculus.

- Eed interacts with Ubr4 (physical association). coimmunoprecipitation, stem cell, embryo, PMID 24457600; affinity chromatography technology, PMID 24457600